MNXR177358: RXN-8952.c

Reaction: (5R)-carbapen-2-em-3-carboxylate = (3S,5R)-carbapenam
Not balanced or not checked.
Compounds:
- (5R)-carbapen-2-em-3-carboxylate (MNXM731335; chebi:73943), C7H6NO3, charge -1, SMILES O=C([O-])C1=CC[C@@H]2CC(=O)N12
- (3S,5R)-carbapenam (MNXM9422; metacycM:CPD-9376), C7H8NO3, charge -1, SMILES O=C([O-])[C@@H]1CC[C@@H]2CC(=O)N21

The same reaction in each source database:
- ModelSEED rxn25262 (RXN-8952.c): (3S,5R)-carbapenam = 2 H+ + 1-Carbapen-2-em-3-carboxylic acid
